EC 5.1.3.1, ribulose-phosphate 3-epimerase (SABIO-RK enzyme)
Other names: D-ribulose-5-phosphate 3-epimerase; phosphoribulose epimerase; erythrose-4-phosphate isomerase; phosphoketopentose 3-epimerase; xylulose phosphate 3-epimerase; phosphoketopentose epimerase; ribulose 5-phosphate 3-epimerase; D-ribulose phosphate-3-epimerase; D-ribulose 5-phosphate epimerase; D-ribulose-5-P 3-epimerase; D-xylulose-5-phosphate 3-epimerase; pentose-5-phosphate 3-epimerase
Class: Isomerases > Racemases and epimerases > Acting on carbohydrates and derivatives

Reactions measured:
- D-Ribulose 5-phosphate <-> D-Xylulose 5-phosphate